pyrazolanthrone
Mesocricetus auratus, Comparative Toxicogenomics Database, MeSH C432165

Pyrazolanthrone results in increased expression of protein:
- DDIT3, HSPA5 (PMID 15494209)
